Organism: Pyrococcus horikoshii (strain ATCC 700860 / DSM 12428 / JCM 9974 / NBRC 100139 / OT-3)

Member: Probable GTP 3',8-cyclase, gene moaA (PH0114), UniProt O57854, EC 4.1.99.22
  GTP + AH2 + S-adenosyl-L-methionine = (8S)-3',8-cyclo-7,8-dihydroguanosine 5'-triphosphate + 5'-deoxyadenosine + L-methionine + A + H(+) [RHEA:49576]
  Cofactors: [4Fe-4S] cluster
  Function: Catalyzes the cyclization of GTP to (8S)-3',8-cyclo-7,8-dihydroguanosine 5'-triphosphate.
  Evidence for the pathway: by sequence model
Member: Probable cyclic pyranopterin monophosphate synthase, gene moaC (PH1811), UniProt O59475, EC 4.6.1.17
  (8S)-3',8-cyclo-7,8-dihydroguanosine 5'-triphosphate = cyclic pyranopterin phosphate + diphosphate [RHEA:49580]
  Function: Catalyzes the conversion of (8S)-3',8-cyclo-7,8-dihydroguanosine 5'-triphosphate to cyclic pyranopterin monophosphate (cPMP).
  Evidence for the pathway: by sequence model

Pathway: molybdopterin biosynthesis (cofactor biosynthesis) in Pyrococcus horikoshii (strain ATCC 700860 / DSM 12428 / JCM 9974 / NBRC 100139 / OT-3).
